Malondialdehyde
Anadara trapezia, Comparative Toxicogenomics Database, MeSH D008315

Effects on cell and tissue processes:
- [lead chloride results in increased lipid oxidation] which results in increased abundance of Malondialdehyde, in Gills (PMID 22466358)
